RHEA:22376: tRNA pseudouridine(38-40) synthase (part 1 of 3)

Enzyme classification: EC 5.4.99.12, tRNA pseudouridine(38-40) synthase
Equation: uridine(38/39/40) in tRNA = pseudouridine(38/39/40) in tRNA
Participants:
- uridine(38/39/40) in tRNA: GENERIC:10085; reactive part UMP residue (CHEBI:65315, position 38); reactive part UMP residue (CHEBI:65315, position 39); reactive part UMP residue (CHEBI:65315, position 40)
- pseudouridine(38/39/40) in tRNA: GENERIC:10087; reactive part psi-uridine residue (CHEBI:65314, position 38); reactive part psi-uridine residue (CHEBI:65314, position 39); reactive part psi-uridine residue (CHEBI:65314, position 40)
Reaction SMILES (left to right): *O[C@H]1[C@@H](O)[C@H](N2C=CC(=O)NC2=O)O[C@@H]1COP(*)(=O)[O-].*O[C@H]1[C@@H](O)[C@H](N2C=CC(=O)NC2=O)O[C@@H]1COP(*)(=O)[O-].*O[C@H]1[C@@H](O)[C@H](N2C=CC(=O)NC2=O)O[C@@H]1COP(*)(=O)[O-]>>*O[C@H]1[C@@H](O)[C@H](C2=CNC(=O)NC2=O)O[C@@H]1COP(*)(=O)[O-].*O[C@H]1[C@@H](O)[C@H](C2=CNC(=O)NC2=O)O[C@@H]1COP(*)(=O)[O-].*O[C@H]1[C@@H](O)[C@H](C2=CNC(=O)NC2=O)O[C@@H]1COP(*)(=O)[O-]
Status: approved, chemically balanced.
Gene Ontology function: GO:0160147 tRNA pseudouridine(38-40) synthase activity
Cross-references: EcoCyc TRNA-PSEUDOURIDINE-SYNTHASE-I-RXN; MetaCyc TRNA-PSEUDOURIDINE-SYNTHASE-I-RXN
Specific form of: a uridine in tRNA = a pseudouridine in tRNA (RHEA:54572)

Enzymes curated in Swiss-Prot (633 proteins, 622 organisms):
- Escherichia coli (strain K12): truA, tRNA pseudouridine synthase A (P07649; experimental; PMID:17466622)
- Homo sapiens (Human): PUSL1, tRNA pseudouridine synthase-like 1 (Q8N0Z8; physiological direction left-to-right; experimental; PMID:41136621); PUS1, Pseudouridylate synthase 1 homolog (Q9Y606; curator inference; PMID:24722331)
- Mus musculus (Mouse): Pusl1, tRNA pseudouridine synthase-like 1 (A2ADA5; physiological direction left-to-right; by similarity); Pus1, Pseudouridylate synthase 1 homolog (Q9WU56; experimental; PMID:10094309)
- Acetivibrio thermocellus (strain ATCC 27405 / DSM 1237 / JCM 9322 / NBRC 103400 / NCIMB 10682 / NRRL B-4536 / VPI 7372) (Clostridium thermocellum): truA, tRNA pseudouridine synthase A (A3DJK8; by sequence model)
- Acidiphilium cryptum (strain JF-5): truA, tRNA pseudouridine synthase A (A5FVK4; by sequence model)
- Acidovorax ebreus (strain TPSY) (Diaphorobacter sp. (strain TPSY)): truA, tRNA pseudouridine synthase A (B9MDL6; by sequence model)
- Acidovorax sp. (strain JS42): truA, tRNA pseudouridine synthase A (A1WAT5; by sequence model)
- Acinetobacter baumannii (strain AB0057): truA, tRNA pseudouridine synthase A (B7I4E8; by sequence model)
- Acinetobacter baumannii (strain AB307-0294): truA, tRNA pseudouridine synthase A (B7H0S9; by sequence model)
- Acinetobacter baumannii (strain ACICU): truA, tRNA pseudouridine synthase A (B2I367; by sequence model)
- Acinetobacter baumannii (strain ATCC 17978 / DSM 105126 / CIP 53.77 / LMG 1025 / NCDC KC755 / 5377): truA, tRNA pseudouridine synthase A (A3M1T4; by sequence model)
- Acinetobacter baumannii (strain AYE): truA, tRNA pseudouridine synthase A (B0V4L0; by sequence model)
- Acinetobacter baumannii (strain SDF): truA, tRNA pseudouridine synthase A (B0VLA5; by sequence model)
- Acinetobacter baylyi (strain ATCC 33305 / BD413 / ADP1): truA, tRNA pseudouridine synthase A (Q6FEV2; by sequence model)
- Actinobacillus pleuropneumoniae serotype 3 (strain JL03): truA, tRNA pseudouridine synthase A (B0BPI7; by sequence model)
- Actinobacillus pleuropneumoniae serotype 5b (strain L20): truA, tRNA pseudouridine synthase A (A3N0R2; by sequence model)
- Actinobacillus pleuropneumoniae serotype 7 (strain AP76): truA, tRNA pseudouridine synthase A (B3GXP8; by sequence model)
- Actinobacillus succinogenes (strain ATCC 55618 / DSM 22257 / CCUG 43843 / 130Z): truA, tRNA pseudouridine synthase A (A6VQ16; by sequence model)
- Aeromonas hydrophila subsp. hydrophila (strain ATCC 7966 / DSM 30187 / BCRC 13018 / CCUG 14551 / JCM 1027 / KCTC 2358 / NCIMB 9240 / NCTC 8049): truA, tRNA pseudouridine synthase A (A0KLN7; by sequence model)
- Aeromonas salmonicida (strain A449): truA, tRNA pseudouridine synthase A (A4SNT8; by sequence model)
- Afipia carboxidovorans (strain ATCC 49405 / DSM 1227 / KCTC 32145 / OM5) (Oligotropha carboxidovorans): truA, tRNA pseudouridine synthase A (B6JJP6; by sequence model)
- Agrobacterium fabrum (strain C58 / ATCC 33970) (Agrobacterium tumefaciens (strain C58)): truA, tRNA pseudouridine synthase A (Q8UIC9; by sequence model)
- Akkermansia muciniphila (strain ATCC BAA-835 / DSM 22959 / JCM 33894 / BCRC 81048 / CCUG 64013 / CIP 107961 / Muc): truA, tRNA pseudouridine synthase A (B2UNB6; by sequence model)
- Albidiferax ferrireducens (strain ATCC BAA-621 / DSM 15236 / T118) (Rhodoferax ferrireducens): truA, tRNA pseudouridine synthase A (Q21XI4; by sequence model)
- Alcanivorax borkumensis (strain ATCC 700651 / DSM 11573 / NCIMB 13689 / SK2): truA, tRNA pseudouridine synthase A (Q0VPI7; by sequence model)
- Aliivibrio fischeri (strain ATCC 700601 / ES114) (Vibrio fischeri): truA, tRNA pseudouridine synthase A (Q5E455; by sequence model)
- Aliivibrio fischeri (strain MJ11) (Vibrio fischeri): truA, tRNA pseudouridine synthase A (B5FFN7; by sequence model)
- Aliivibrio salmonicida (strain LFI1238) (Vibrio salmonicida (strain LFI1238)): truA, tRNA pseudouridine synthase A (B6EIW6; by sequence model)
- Anaplasma marginale (strain Florida): truA, tRNA pseudouridine synthase A (B9KIN8; by sequence model)
- Anaplasma marginale (strain St. Maries): truA, tRNA pseudouridine synthase A (Q5PAN6; by sequence model)
- Anaplasma phagocytophilum (strain HZ): truA, tRNA pseudouridine synthase A (Q2GKK4; by sequence model)
- Anoxybacillus flavithermus (strain DSM 21510 / WK1): truA, tRNA pseudouridine synthase A (B7GJ99; by sequence model)
- Aquifex aeolicus (strain VF5): truA, tRNA pseudouridine synthase A (O66953; by sequence model)
- Archaeoglobus fulgidus (strain ATCC 49558 / DSM 4304 / JCM 9628 / NBRC 100126 / VC-16): truA, tRNA pseudouridine synthase A (O28544; by sequence model)
- Aromatoleum aromaticum (strain DSM 19018 / LMG 30748 / EbN1) (Azoarcus sp. (strain EbN1)): truA, tRNA pseudouridine synthase A (Q5P1J2; by sequence model)
- Aster yellows witches'-broom phytoplasma (strain AYWB): truA, tRNA pseudouridine synthase A (Q2NIY3; by sequence model)
- Azobacteroides pseudotrichonymphae genomovar. CFP2: truA, tRNA pseudouridine synthase A (B6YQE4; by sequence model)
- Azorhizobium caulinodans (strain ATCC 43989 / DSM 5975 / JCM 20966 / LMG 6465 / NBRC 14845 / NCIMB 13405 / ORS 571): truA, tRNA pseudouridine synthase A (A8IQL3; by sequence model)
- Bacillus anthracis: truA2, tRNA pseudouridine synthase A 2 (Q6I3T8; by sequence model); truA1, tRNA pseudouridine synthase A 1 (Q6I4Q2; by sequence model)
- Bacillus cereus (strain ATCC 10987 / NRS 248): truA2, tRNA pseudouridine synthase A 2 (Q73E17; by sequence model); truA1, tRNA pseudouridine synthase A 1 (Q73F64; by sequence model)
- Bacillus cereus (strain ATCC 14579 / DSM 31 / CCUG 7414 / JCM 2152 / NBRC 15305 / NCIMB 9373 / NCTC 2599 / NRRL B-3711): truA2, tRNA pseudouridine synthase A 2 (Q813Z9; by sequence model); truA1, tRNA pseudouridine synthase A 1 (Q814C2; by sequence model)
- Bacillus cereus (strain ZK / E33L): truA2, tRNA pseudouridine synthase A 2 (Q63GF1; by sequence model); truA1, tRNA pseudouridine synthase A 1 (Q63H59; by sequence model)
- Bacillus licheniformis (strain ATCC 14580 / DSM 13 / JCM 2505 / CCUG 7422 / NBRC 12200 / NCIMB 9375 / NCTC 10341 / NRRL NRS-1264 / Gibson 46): truA, tRNA pseudouridine synthase A (Q65P74; by sequence model)
- Bacillus pumilus (strain SAFR-032): truA, tRNA pseudouridine synthase A (A8F9B7; by sequence model)
- Bacillus sp. (strain KSM-64): truA, tRNA pseudouridine synthase A (Q45557; by sequence model)
- Bacillus subtilis (strain 168): truA, tRNA pseudouridine synthase A (P70973; by sequence model)
- Bacillus thuringiensis subsp. konkukian (strain 97-27): truA2, tRNA pseudouridine synthase A 2 (Q6HNW5; by sequence model); truA1, tRNA pseudouridine synthase A 1 (Q6HPM7; by sequence model)
- Bacillus velezensis (strain DSM 23117 / BGSC 10A6 / LMG 26770 / FZB42) (Bacillus amyloliquefaciens subsp. plantarum): truA, tRNA pseudouridine synthase A (A7Z0S0; by sequence model)
- Bacteroides fragilis (strain ATCC 25285 / DSM 2151 / CCUG 4856 / JCM 11019 / LMG 10263 / NCTC 9343 / Onslow / VPI 2553 / EN-2): truA, tRNA pseudouridine synthase A (Q5LGZ6; by sequence model)
- Bacteroides fragilis (strain YCH46): truA, tRNA pseudouridine synthase A (Q64XV0; by sequence model)
- Bacteroides thetaiotaomicron (strain ATCC 29148 / DSM 2079 / JCM 5827 / CCUG 10774 / NCTC 10582 / VPI-5482 / E50): truA, tRNA pseudouridine synthase A (Q89ZY4; by sequence model)
- Bartonella bacilliformis (strain ATCC 35685 / KC583 / Herrer 020/F12,63): truA, tRNA pseudouridine synthase A (A1UUB6; by sequence model)
- Bartonella henselae (strain ATCC 49882 / DSM 28221 / CCUG 30454 / Houston 1) (Rochalimaea henselae): truA, tRNA pseudouridine synthase A (Q6G547; by sequence model)
- Bartonella quintana (strain Toulouse) (Rochalimaea quintana): truA, tRNA pseudouridine synthase A (Q6G1G9; by sequence model)
- Bartonella tribocorum (strain DSM 28219 / CCUG 45778 / CIP 105476 / IBS 506): truA, tRNA pseudouridine synthase A (A9ILJ7; by sequence model)
- Bdellovibrio bacteriovorus (strain ATCC 15356 / DSM 50701 / NCIMB 9529 / HD100): truA, tRNA pseudouridine synthase A (Q6MQH6; by sequence model)
- Beijerinckia indica subsp. indica (strain ATCC 9039 / DSM 1715 / NCIMB 8712): truA, tRNA pseudouridine synthase A (B2IEW0; by sequence model)
- Bifidobacterium animalis subsp. lactis (strain AD011): truA, tRNA pseudouridine synthase A (B8DW40; by sequence model)
- Bifidobacterium longum (strain DJO10A): truA, tRNA pseudouridine synthase A (B3DQE2; by sequence model)
- Bifidobacterium longum (strain NCC 2705): truA, tRNA pseudouridine synthase A (Q8CY46; by sequence model)
- Blochmanniella floridana: truA, tRNA pseudouridine synthase A (Q7U356; by sequence model)
- Blochmanniella pennsylvanica (strain BPEN): truA, tRNA pseudouridine synthase A (Q492H3; by sequence model)
- Bordetella avium (strain 197N): truA, tRNA pseudouridine synthase A (Q2KYM0; by sequence model)
- Bordetella bronchiseptica (strain ATCC BAA-588 / NCTC 13252 / RB50) (Alcaligenes bronchisepticus): truA, tRNA pseudouridine synthase A (Q7U386; by sequence model)
- Bordetella parapertussis (strain 12822 / ATCC BAA-587 / NCTC 13253): truA, tRNA pseudouridine synthase A (Q7U376; by sequence model)
- Bordetella pertussis (strain Tohama I / ATCC BAA-589 / NCTC 13251): truA, tRNA pseudouridine synthase A (Q7U363; by sequence model)
- Bordetella petrii (strain ATCC BAA-461 / DSM 12804 / CCUG 43448 / CIP 107267 / Se-1111R): truA, tRNA pseudouridine synthase A (A9IRL0; by sequence model)
- Borrelia duttonii (strain Ly): truA, tRNA pseudouridine synthase A (B5RLM0; by sequence model)
- Borrelia garinii subsp. bavariensis (strain ATCC BAA-2496 / DSM 23469 / PBi) (Borreliella bavariensis): truA, tRNA pseudouridine synthase A (Q663A0; by sequence model)
- Borrelia hermsii (strain HS1 / DAH): truA, tRNA pseudouridine synthase A (B2S1K1; by sequence model)
- Borrelia recurrentis (strain A1): truA, tRNA pseudouridine synthase A (B5RQJ5; by sequence model)
- Borrelia turicatae (strain 91E135): truA, tRNA pseudouridine synthase A (A1QYG5; by sequence model)
- Borreliella afzelii (strain PKo) (Borrelia afzelii): truA, tRNA pseudouridine synthase A (Q0SPF2; by sequence model)
- Borreliella burgdorferi (strain ATCC 35210 / DSM 4680 / CIP 102532 / B31) (Borrelia burgdorferi): truA, tRNA pseudouridine synthase A (P70830; by sequence model)
- Borreliella burgdorferi (strain ZS7) (Borrelia burgdorferi): truA, tRNA pseudouridine synthase A (B7J0V1; by sequence model)
- Brachyspira hyodysenteriae (strain ATCC 49526 / WA1): truA, tRNA pseudouridine synthase A (C0QZT8; by sequence model)
- Bradyrhizobium diazoefficiens (strain JCM 10833 / BCRC 13528 / IAM 13628 / NBRC 14792 / USDA 110): truA, tRNA pseudouridine synthase A (Q89BP1; by sequence model)
- Bradyrhizobium sp. (strain BTAi1 / ATCC BAA-1182): truA, tRNA pseudouridine synthase A (A5ESQ5; by sequence model)
- Bradyrhizobium sp. (strain ORS 278): truA, tRNA pseudouridine synthase A (A4YLC1; by sequence model)
- Brevibacillus brevis (strain 47 / JCM 6285 / NBRC 100599): truA, tRNA pseudouridine synthase A (C0ZIL2; by sequence model)
- Brucella abortus (strain 2308): truA, tRNA pseudouridine synthase A (Q2YJQ4; by sequence model)
- Brucella abortus biovar 1 (strain 9-941): truA, tRNA pseudouridine synthase A (Q576T1; by sequence model)
- Brucella anthropi (strain ATCC 49188 / DSM 6882 / CCUG 24695 / JCM 21032 / LMG 3331 / NBRC 15819 / NCTC 12168 / Alc 37) (Ochrobactrum anthropi): truA, tRNA pseudouridine synthase A (A6WYK9; by sequence model)
- Brucella canis (strain ATCC 23365 / NCTC 10854 / RM-666): truA, tRNA pseudouridine synthase A (A9MCV8; by sequence model)
- Brucella melitensis biotype 1 (strain ATCC 23456 / CCUG 17765 / NCTC 10094 / 16M): truA, tRNA pseudouridine synthase A (Q8YDB2; by sequence model)
- Brucella melitensis biotype 2 (strain ATCC 23457): truA, tRNA pseudouridine synthase A (C0RMH2; by sequence model)
- Brucella ovis (strain ATCC 25840 / 63/290 / NCTC 10512): truA, tRNA pseudouridine synthase A (A5VVT9; by sequence model)
- Brucella suis (strain ATCC 23445 / NCTC 10510): truA, tRNA pseudouridine synthase A (A9WW43; by sequence model)
- Brucella suis biovar 1 (strain 1330): truA, tRNA pseudouridine synthase A (Q60CV4; by sequence model)
- Buchnera aphidicola subsp. Acyrthosiphon pisum (strain 5A): truA, tRNA pseudouridine synthase A (B8D8Z8; by sequence model)
- Buchnera aphidicola subsp. Acyrthosiphon pisum (strain APS) (Acyrthosiphon pisum symbiotic bacterium): truA, tRNA pseudouridine synthase A (P57295; by sequence model)
- Buchnera aphidicola subsp. Acyrthosiphon pisum (strain Tuc7): truA, tRNA pseudouridine synthase A (B8D7A3; by sequence model)
- Buchnera aphidicola subsp. Baizongia pistaciae (strain Bp): truA, tRNA pseudouridine synthase A (P59508; by sequence model)
- Buchnera aphidicola subsp. Schizaphis graminum (strain Sg): truA, tRNA pseudouridine synthase A (Q8K9U4; by sequence model)
- Burkholderia ambifaria (strain ATCC BAA-244 / DSM 16087 / CCUG 44356 / LMG 19182 / AMMD) (Burkholderia cepacia (strain AMMD)): truA, tRNA pseudouridine synthase A (Q0BAC2; by sequence model)
- Burkholderia ambifaria (strain MC40-6): truA, tRNA pseudouridine synthase A (B1Z1N7; by sequence model)
- Burkholderia cenocepacia (strain HI2424): truA, tRNA pseudouridine synthase A (A0AZ67; by sequence model)
- Burkholderia lata (strain ATCC 17760 / DSM 23089 / LMG 22485 / NCIMB 9086 / R18194 / 383): truA, tRNA pseudouridine synthase A (Q393X8; by sequence model)
- Burkholderia mallei (strain ATCC 23344): truA, tRNA pseudouridine synthase A (Q62AJ2; by sequence model)
- Burkholderia mallei (strain NCTC 10229): truA, tRNA pseudouridine synthase A (A2S134; by sequence model)
- Burkholderia mallei (strain NCTC 10247): truA, tRNA pseudouridine synthase A (A3MBU2; by sequence model)
- Burkholderia mallei (strain SAVP1): truA, tRNA pseudouridine synthase A (A1UZ38; by sequence model)
- Burkholderia multivorans (strain ATCC 17616 / 249): truA, tRNA pseudouridine synthase A (Q83WJ5; by sequence model)
- Burkholderia orbicola (strain AU 1054): truA, tRNA pseudouridine synthase A (Q1BM62; by sequence model)
- Burkholderia orbicola (strain MC0-3): truA, tRNA pseudouridine synthase A (B1K370; by sequence model)
- Burkholderia pseudomallei (strain 1106a): truA, tRNA pseudouridine synthase A (A3P7N2; by sequence model)
- Burkholderia pseudomallei (strain 1710b): truA, tRNA pseudouridine synthase A (Q3JKH3; by sequence model)
- Burkholderia pseudomallei (strain 668): truA, tRNA pseudouridine synthase A (A3NM70; by sequence model)
- Burkholderia pseudomallei (strain K96243): truA, tRNA pseudouridine synthase A (Q63JL6; by sequence model)
- Burkholderia thailandensis (strain ATCC 700388 / DSM 13276 / CCUG 48851 / CIP 106301 / E264): truA, tRNA pseudouridine synthase A (Q2T7H3; by sequence model)
- Burkholderia vietnamiensis (strain G4 / LMG 22486) (Burkholderia cepacia (strain R1808)): truA, tRNA pseudouridine synthase A (A4JMC2; by sequence model)
- Caldanaerobacter subterraneus subsp. tengcongensis (strain DSM 15242 / JCM 11007 / NBRC 100824 / MB4) (Thermoanaerobacter tengcongensis): truA, tRNA pseudouridine synthase A (Q8R7Y7; by sequence model)
- Caldicellulosiruptor bescii (strain ATCC BAA-1888 / DSM 6725 / KCTC 15123 / Z-1320) (Anaerocellum thermophilum): truA, tRNA pseudouridine synthase A (B9MKC1; by sequence model)
- Caldicellulosiruptor saccharolyticus (strain ATCC 43494 / DSM 8903 / Tp8T 6331): truA, tRNA pseudouridine synthase A (A4XKB7; by sequence model)
- Campylobacter fetus subsp. fetus (strain 82-40): truA, tRNA pseudouridine synthase A (A0RNY9; by sequence model)
- Campylobacter jejuni (strain RM1221): truA, tRNA pseudouridine synthase A (Q5HUW9; by sequence model)
- Campylobacter jejuni subsp. doylei (strain ATCC BAA-1458 / RM4099 / 269.97): truA, tRNA pseudouridine synthase A (A7H426; by sequence model)
- Campylobacter jejuni subsp. jejuni serotype O:2 (strain ATCC 700819 / NCTC 11168): truA, tRNA pseudouridine synthase A (Q9PP96; by sequence model)
- Campylobacter jejuni subsp. jejuni serotype O:23/36 (strain 81-176): truA, tRNA pseudouridine synthase A (A1VZH1; by sequence model)
- Campylobacter jejuni subsp. jejuni serotype O:6 (strain 81116 / NCTC 11828): truA, tRNA pseudouridine synthase A (A8FLN6; by sequence model)
- Caulobacter sp. (strain K31): truA, tRNA pseudouridine synthase A (B0T1S6; by sequence model)
- Caulobacter vibrioides (strain ATCC 19089 / CIP 103742 / CB 15) (Caulobacter crescentus): truA, tRNA pseudouridine synthase A (Q9ABF0; by sequence model)
- Caulobacter vibrioides (strain NA1000 / CB15N) (Caulobacter crescentus): truA, tRNA pseudouridine synthase A (B8GYF0; by sequence model)
- Cereibacter sphaeroides (strain ATCC 17023 / DSM 158 / JCM 6121 / CCUG 31486 / LMG 2827 / NBRC 12203 / NCIMB 8253 / ATH 2.4.1.) (Rhodobacter sphaeroides): truA, tRNA pseudouridine synthase A (Q3J0D9; by sequence model)
- Cereibacter sphaeroides (strain ATCC 17025 / ATH 2.4.3) (Rhodobacter sphaeroides): truA, tRNA pseudouridine synthase A (A4WPU4; by sequence model)
- Cereibacter sphaeroides (strain ATCC 17029 / ATH 2.4.9) (Rhodobacter sphaeroides): truA, tRNA pseudouridine synthase A (A3PLW1; by sequence model)
- Cereibacter sphaeroides (strain KD131 / KCTC 12085) (Rhodobacter sphaeroides): truA, tRNA pseudouridine synthase A (B9KKX4; by sequence model)
- Chelativorans sp. (strain BNC1): truA, tRNA pseudouridine synthase A (Q11LD0; by sequence model)
- Chlamydia abortus (strain DSM 27085 / S26/3) (Chlamydophila abortus): truA, tRNA pseudouridine synthase A (Q5L6V3; by sequence model)
- Chlamydia felis (strain Fe/C-56) (Chlamydophila felis): truA, tRNA pseudouridine synthase A (Q253C0; by sequence model)
- Chlamydia muridarum (strain MoPn / Nigg): truA, tRNA pseudouridine synthase A (Q9PJT0; by sequence model)
- Chlamydia pneumoniae (Chlamydophila pneumoniae): truA, tRNA pseudouridine synthase A (Q9Z7X4; by sequence model)
- Chlamydia trachomatis serovar A (strain ATCC VR-571B / DSM 19440 / HAR-13): truA, tRNA pseudouridine synthase A (Q3KLN5; by sequence model)
- Chlamydia trachomatis serovar D (strain ATCC VR-885 / DSM 19411 / UW-3/Cx): truA, tRNA pseudouridine synthase A (O84469; by sequence model)
- Chlamydia trachomatis serovar L2 (strain ATCC VR-902B / DSM 19102 / 434/Bu): truA, tRNA pseudouridine synthase A (B0B836; by sequence model)
- Chlamydia trachomatis serovar L2b (strain UCH-1/proctitis): truA, tRNA pseudouridine synthase A (B0BCA1; by sequence model)
- Chlorobaculum tepidum (strain ATCC 49652 / DSM 12025 / NBRC 103806 / TLS) (Chlorobium tepidum): truA, tRNA pseudouridine synthase A (Q8KDR7; by sequence model)
- Chlorobium chlorochromatii (strain CaD3): truA, tRNA pseudouridine synthase A (Q3AQT7; by sequence model)
- Chlorobium limicola (strain DSM 245 / NBRC 103803 / 6330): truA, tRNA pseudouridine synthase A (B3EIU9; by sequence model)
- Chlorobium luteolum (strain DSM 273 / BCRC 81028 / 2530) (Pelodictyon luteolum): truA, tRNA pseudouridine synthase A (Q3B3P4; by sequence model)
- Chlorobium phaeobacteroides (strain DSM 266 / SMG 266 / 2430): truA, tRNA pseudouridine synthase A (A1BFF0; by sequence model)
- Chlorobium phaeovibrioides (strain DSM 265 / 1930) (Prosthecochloris vibrioformis (strain DSM 265)): truA, tRNA pseudouridine synthase A (A4SE87; by sequence model)
- Chloroflexus aggregans (strain MD-66 / DSM 9485): truA, tRNA pseudouridine synthase A (B8G6P6; by sequence model)
- Chloroflexus aurantiacus (strain ATCC 29364 / DSM 637 / Y-400-fl): truA, tRNA pseudouridine synthase A (B9LJG1; by sequence model)
- Chloroflexus aurantiacus (strain ATCC 29366 / DSM 635 / J-10-fl): truA, tRNA pseudouridine synthase A (A9WH95; by sequence model)
- Chromobacterium violaceum (strain ATCC 12472 / DSM 30191 / JCM 1249 / CCUG 213 / NBRC 12614 / NCIMB 9131 / NCTC 9757 / MK): truA, tRNA pseudouridine synthase A (Q7NUD6; by sequence model)
- Citrifermentans bemidjiense (strain ATCC BAA-1014 / DSM 16622 / JCM 12645 / Bem) (Geobacter bemidjiensis): truA, tRNA pseudouridine synthase A (B5EFM8; by sequence model)
- Citrobacter koseri (strain ATCC BAA-895 / CDC 4225-83 / SGSC4696): truA, tRNA pseudouridine synthase A (A8ADR1; by sequence model)
- Clostridium acetobutylicum (strain ATCC 824 / DSM 792 / JCM 1419 / IAM 19013 / LMG 5710 / NBRC 13948 / NRRL B-527 / VKM B-1787 / 2291 / W): truA, tRNA pseudouridine synthase A (Q97EL1; by sequence model)
- Clostridium beijerinckii (strain ATCC 51743 / NCIMB 8052) (Clostridium acetobutylicum): truA, tRNA pseudouridine synthase A (A6LPU5; by sequence model)
- Clostridium botulinum (strain Alaska E43 / Type E3): truA, tRNA pseudouridine synthase A (B2UYE4; by sequence model)
- Clostridium botulinum (strain Eklund 17B / Type B): truA, tRNA pseudouridine synthase A (B2TIK9; by sequence model)
- Clostridium kluyveri (strain ATCC 8527 / DSM 555 / NBRC 12016 / NCIMB 10680 / K1): truA, tRNA pseudouridine synthase A (A5N4T0; by sequence model)
- Clostridium perfringens (strain 13 / Type A): truA2, tRNA pseudouridine synthase A 2 (Q8XHV5; by sequence model); truA1, tRNA pseudouridine synthase A 1 (Q8XLQ0; by sequence model)
- Clostridium tetani (strain Massachusetts / E88): truA2, tRNA pseudouridine synthase A 2 (Q890R5; by sequence model); truA1, tRNA pseudouridine synthase A 1 (Q893H3; by sequence model)
- Colwellia psychrerythraea (strain 34H / ATCC BAA-681) (Vibrio psychroerythus): truA, tRNA pseudouridine synthase A (Q47XK4; by sequence model)
- Coprothermobacter proteolyticus (strain ATCC 35245 / DSM 5265 / OCM 4 / BT): truA, tRNA pseudouridine synthase A (B5Y955; by sequence model)
- Corynebacterium diphtheriae (strain ATCC 700971 / NCTC 13129 / Biotype gravis): truA, tRNA pseudouridine synthase A (P60349; by sequence model)
- Corynebacterium efficiens (strain DSM 44549 / YS-314 / AJ 12310 / JCM 11189 / NBRC 100395): truA, tRNA pseudouridine synthase A (Q8FS31; by sequence model)
- Corynebacterium glutamicum (strain ATCC 13032 / DSM 20300 / JCM 1318 / BCRC 11384 / CCUG 27702 / LMG 3730 / NBRC 12168 / NCIMB 10025 / NRRL B-2784 / 534): truA, tRNA pseudouridine synthase A (Q8NSV0; by sequence model)
- Coxiella burnetii (strain CbuG_Q212) (Coxiella burnetii (strain Q212)): truA, tRNA pseudouridine synthase A (B6J0H0; by sequence model)
- Coxiella burnetii (strain CbuK_Q154) (Coxiella burnetii (strain Q154)): truA, tRNA pseudouridine synthase A (B6J6W3; by sequence model)
- Coxiella burnetii (strain Dugway 5J108-111): truA, tRNA pseudouridine synthase A (A9KFZ5; by sequence model)
- Coxiella burnetii (strain RSA 331 / Henzerling II): truA, tRNA pseudouridine synthase A (A9ND24; by sequence model)
- Cronobacter sakazakii (strain ATCC BAA-894) (Enterobacter sakazakii): truA, tRNA pseudouridine synthase A (A7MH65; by sequence model)
- Cupriavidus necator (strain ATCC 17699 / DSM 428 / KCTC 22496 / NCIMB 10442 / H16 / Stanier 337) (Ralstonia eutropha): truA, tRNA pseudouridine synthase A (Q0K8H3; by sequence model)
- Cupriavidus pinatubonensis (strain JMP 134 / LMG 1197) (Cupriavidus necator (strain JMP 134)): truA, tRNA pseudouridine synthase A (Q46YW3; by sequence model)
- Cupriavidus taiwanensis (strain DSM 17343 / BCRC 17206 / CCUG 44338 / CIP 107171 / LMG 19424 / R1) (Ralstonia taiwanensis (strain LMG 19424)): truA, tRNA pseudouridine synthase A (B3R117; by sequence model)
- Cutibacterium acnes (strain DSM 16379 / KPA171202) (Propionibacterium acnes): truA, tRNA pseudouridine synthase A (Q6A6S8; by sequence model)
- Dechloromonas aromatica (strain RCB): truA, tRNA pseudouridine synthase A (Q47HQ7; by sequence model)
- Deinococcus radiodurans (strain ATCC 13939 / DSM 20539 / JCM 16871 / CCUG 27074 / LMG 4051 / NBRC 15346 / NCIMB 9279 / VKM B-1422 / R1): truA, tRNA pseudouridine synthase A (Q9RS37; by sequence model)
- Delftia acidovorans (strain DSM 14801 / SPH-1): truA, tRNA pseudouridine synthase A (A9BNH5; by sequence model)
- Desulforamulus reducens (strain ATCC BAA-1160 / DSM 100696 / MI-1) (Desulfotomaculum reducens): truA, tRNA pseudouridine synthase A (A4J151; by sequence model)
- Desulforudis audaxviator (strain MP104C): truA, tRNA pseudouridine synthase A (B1I1B5; by sequence model)
- Desulfotalea psychrophila (strain LSv54 / DSM 12343): truA2, tRNA pseudouridine synthase A 2 (Q6AKP0; by sequence model); truA1, tRNA pseudouridine synthase A 1 (Q6ANM1; by sequence model)
- Dictyoglomus thermophilum (strain ATCC 35947 / DSM 3960 / H-6-12): truA, tRNA pseudouridine synthase A (B5YDX5; by sequence model)
- Dictyoglomus turgidum (strain DSM 6724 / Z-1310): truA, tRNA pseudouridine synthase A (B8E1G5; by sequence model)
- Dinoroseobacter shibae (strain DSM 16493 / NCIMB 14021 / DFL 12): truA, tRNA pseudouridine synthase A (A8LNZ7; by sequence model)
- Ehrlichia canis (strain Jake): truA, tRNA pseudouridine synthase A (Q3YS43; by sequence model)
- Ehrlichia chaffeensis (strain ATCC CRL-10679 / Arkansas): truA, tRNA pseudouridine synthase A (Q2GGK1; by sequence model)
- Ehrlichia ruminantium (strain Gardel): truA, tRNA pseudouridine synthase A (Q5FGS1; by sequence model)
- Ehrlichia ruminantium (strain Welgevonden): truA, tRNA pseudouridine synthase A (Q5HBA4; by sequence model)
- Ehrlichia sennetsu (strain ATCC VR-367 / Miyayama) (Neorickettsia sennetsu): truA, tRNA pseudouridine synthase A (Q2GF33; by sequence model)
- Enterobacter sp. (strain 638): truA, tRNA pseudouridine synthase A (A4WCV2; by sequence model)
- Erythrobacter litoralis (strain HTCC2594): truA, tRNA pseudouridine synthase A (Q2NCT7; by sequence model)
- Escherichia coli (strain 55989 / EAEC): truA, tRNA pseudouridine synthase A (B7LBH2; by sequence model)
- Escherichia coli (strain ATCC 8739 / DSM 1576 / NBRC 3972 / NCIMB 8545 / WDCM 00012 / Crooks): truA, tRNA pseudouridine synthase A (B1IXM4; by sequence model)
- Escherichia coli (strain K12 / DH10B): truA, tRNA pseudouridine synthase A (B1X929; by sequence model)
- Escherichia coli (strain K12 / MC4100 / BW2952): truA, tRNA pseudouridine synthase A (C4ZVL1; by sequence model)
- Escherichia coli (strain SE11): truA, tRNA pseudouridine synthase A (B6I4U6; by sequence model)
- Escherichia coli (strain SMS-3-5 / SECEC): truA, tRNA pseudouridine synthase A (B1LLS3; by sequence model)
- Escherichia coli (strain UTI89 / UPEC): truA, tRNA pseudouridine synthase A (Q1R994; by sequence model)
- Escherichia coli O127:H6 (strain E2348/69 / EPEC): truA, tRNA pseudouridine synthase A (B7UFX6; by sequence model)
- Escherichia coli O139:H28 (strain E24377A / ETEC): truA, tRNA pseudouridine synthase A (A7ZPD3; by sequence model)
- Escherichia coli O157:H7: truA, tRNA pseudouridine synthase A (P65845; by sequence model)
- Escherichia coli O157:H7 (strain EC4115 / EHEC): truA, tRNA pseudouridine synthase A (B5YXV8; by sequence model)
- Escherichia coli O17:K52:H18 (strain UMN026 / ExPEC): truA, tRNA pseudouridine synthase A (B7N5T0; by sequence model)
- Escherichia coli O1:K1 / APEC: truA, tRNA pseudouridine synthase A (A1ADG7; by sequence model)
- Escherichia coli O45:K1 (strain S88 / ExPEC): truA, tRNA pseudouridine synthase A (B7MG82; by sequence model)
